Pathway figure: Protein phosphorylation in cell signaling, disease, and the intervention therapy
Paper: Role of protein phosphorylation in cell signaling, disease, and the intervention therapy. Kun Pang, et al. MedComm (2020). 2022 Dec;3(4):e175. PMC9632491, F5
Text mining of the figure suggests these Homo sapiens genes: EGF, EGFR, GRB2, PAK1, TNF, TRADD, TRAF2
Text mining of the figure suggests these Mus musculus genes: Egf, Egfr, Grb2, ras, Pak1, pk, Tnf, Tradd, Traf2

Caption: Schematic diagram of protein phosphorylation signaling pathway of STE group.
